Regulation of Wnt signaling pathway enabled by ddx3xa Drer
Organism: Danio rerio
Type: Gene Ontology causal activity model
Gene products: ddx3xa

Activities:
1. activity of ddx3xa [mutant phenotype: PMID 41393511]
   is causally upstream of or within regulation of Wnt signaling pathway [mutant phenotype: PMID 41393511]
2. activity of ddx3xa [mutant phenotype: PMID 41393511]
   is causally upstream of or within regulation of heart morphogenesis [mutant phenotype: PMID 41393511]